EC 2.3.1.21: carnitine O-palmitoyltransferase (BRENDA) (part 11 of 12)
Reaction: palmitoyl-CoA + L-carnitine = CoA + L-palmitoylcarnitine

Purification:
- calf liver; Bos taurus [Halperin 1979]
- CPT II; Rattus norvegicus, Bos taurus [Ghadiminejad 1989, Nic a'Bhaird 1998]
- CPT II, partial; Rattus norvegicus [Kopec 1973]
- CPTo; Bos taurus [Kerner 1990]
- CPTo and CPTi, partial; Rattus norvegicus [Bergstrom 1980, Woldegiorgis 1985]
- liver mitochondria; Rattus norvegicus [Pande 1986]
- microsomes are prepared; Rattus norvegicus [Sierra 2008]
- mitochondria are preparated; Oncorhynchus mykiss [Morash 2008]
- mitochondria are prepared; Sus scrofa [Lyvers Peffer 2007]
- native CPT II from liver; Rattus norvegicus [Woeltje 1990a]
- native enzyme partially by microsome preparation; Mus musculus, Homo sapiens [Bentebibel 2006]
- native enzyme partially by microsome preparation, recombinant isozymes M-CPT I and L-CPT I from Saccharomyces cerevisiae; Rattus norvegicus [Bentebibel 2006]
- partial, CPT I and II; Pisum sativum [Masterson 2000]
- partial, recombinant CPT I and II from Pichia pastoris; Rattus norvegicus [De Vries 1997]
- peroxisomal; Gallus gallus [Ishii 1987]
- recombinant CPT II from Sf 9 insect cells; Rattus norvegicus [Johnson 1995]
- recombinant His-tagged L-CPT I from Pichia pastoris; Rattus norvegicus [McGarry 2000]
- recombinant M-CPT I from Pichia pastoris; Homo sapiens [Zhu 1997]

Renaturation:
- reconstitution of detergent-inactivated recombinant M-CPT I, purified from Pichia pastoris, by removal of detergents in presence of phospholipids; Homo sapiens, Rattus norvegicus [Zhu 1997, De Vries 1997]
- reconstitution of recombinant L-CPT I from Pichia pastoris in phospholipids after purification with detergent extraction; Rattus norvegicus [McGarry 2000]

Application:
- medicine (compared to isoforms CPT1A, CPT1B and CPT2, isoform CPT1C exerts the most significant effect on mitochondrial dysfunction-associated tumor cellular senescence among the members of the CPT family); Homo sapiens [Guan 2019]
- medicine (enzyme inhibitors are used to shift the heart's reliance away from fatty acid oxidation to glucose as energy source to increase cardiac efficiency, overview); Homo sapiens [Kuhajda 2007]
- medicine (hypertrophied myocardium displays a significant shift in the relative isoform distribution of CPT1 isoforms, L-CPT1 expression dramatically increases relative to M-CPT1 expression); Rattus norvegicus [Sorokina 2007]
- medicine (isoform CPT1C expression is frequently up-regulated in human lung tumors. Tumor cells constitutively expressing CPT1C show increased fatty acid oxidation, ATP production, and resistance to glucose deprivation or hypoxia. Conversely, cancer cells lacking CPT1C produce less ATP and are more sensitive to metabolic stress. CPT1Cdepletion via siRNA suppresses xenograft tumor growth and metformin responsiveness in vivo. CPT1C can be induced by hypoxia or glucose deprivation and is regulated by AMPKalpha); Homo sapiens [Zaugg 2011]
- medicine (overexpression of the enzyme correlates with a poor overall survival of ovarian cancer patients. CPT1A is a prognostic biomarker and rational target for therapeutic intervention of cancer); Homo sapiens [Pucci 2016]
- medicine (problems in CPT2 deficiency originating from the S113L mutation might be at least partially related to an impaired thermal stability of the protein); Homo sapiens [Motlagh 2016]
- medicine (the data suggest that consuming a high-fat diet or inhibiting CPT-I do not result in cardiac hypertrophy or cardiac dysfunction in normal rats); Rattus norvegicus [Okere 2007]
- medicine (treatment of CPT2 deficiency is based upon avoidance of fasting and/or exercise, a low fat diet enriched with medium chain triglycerides and carnitine); Homo sapiens [Bonnefont 2004]
- medicine (triple-negative breast cancer cells resistant to glutaminase inhibitor CB-839 have increased CPT2 protein and CPT1 activity levels. CB-839-resistant triple-negative breast cancer cells mobilize more fatty acids into mitochondria for oxidation); Homo sapiens [Menezes dos Reis 2019]
- medicine (triple-negative breast cancer cells resistant to glutaminase inhibitor CB-839 have increased CPT2 protein and CPT1 activity levels. CB-839-resistant triple-negative breast cancer cells mobilize more fatty acids into mitochondria for oxidation. Inhibition of both glutaminase and CPT1 decreases cell proliferation and migration of CB-839-resistant cells compared with single inhibition of each enzyme); Homo sapiens [Menezes dos Reis 2019]
- medicine (when fatty acid oxidation is reduced approximately 90% by pharmacological inhibition of carnitine palmitoyltransferase I CPT1 with low concentrations of etomoxir, the proliferation rate of various cancer cells is unaffected. High concentrations of etomoxir (200 microM) have an off-target effect of inhibiting complex I of the electron transport chain. When fatty acid oxidation is reduced further by genetic knockdown of CPT1, the proliferation rate of these same cells decreases nearly 2fold and cannot be restored by acetate or octanoic acid supplementation. CPT1 knockdowns have altered mitochondrial morphology and impaired mitochondrial coupling, whereas cells in which CPT1 has been approximately 90% inhibited by etomoxir do not. Mitochondria isolated from CPT1 knockdowns show depleted concentrations of complex structural and signaling lipids. Expression of a catalytically dead CPT1 in CPT1 knockdowns does not restore mitochondrial coupling); Homo sapiens [Yao 2018]
- pharmacology (CPT I, model enzyme for studies of fatty acid-induced apoptosis in cancer therapy); Rattus norvegicus [Colquhoun 2002]
- pharmacology (the data represent proof in principle that a pharmacological agent that stimulates hepatic fatty acid oxidation, perhaps acting on carnitine palmitoyltransferase 1a, could provide a novel approach to treatment of nonalcoholic fatty liver disease); Rattus norvegicus [Stefanovic-Racic 2008]
- synthesis (comparison of COS7 cell and yeast expression of isoform CPT1b. The mitochondrial fraction prepared from yeast cells expressing CPT1b shows 25% higher CPT1 activity than that obtained from COS7 cells. The expression level of CPT1b in the former is 3.8 times lower than that in the latter; and thus the specific activity of CPT1b expressed in yeast cells is estimated to be approximately five times higher than that expressed in COS7 cells); Rattus norvegicus [Hada 2012]

Names used:
- carnitine O-palmitoyltransferase; Rattus norvegicus [Stefanovic-Racic 2008]
- carnitine O-palmitoyltransferase I; Macrobrachium borellii [Lavarias 2009]
- carnitine palmitoyl transferase 1; Rattus norvegicus [Bi 2009]
- carnitine palmitoyl transferase 1A; Mus musculus, Homo sapiens [Shin 2006]
- carnitine palmitoyl transferase-1A; Homo sapiens [Pucci 2016]
- carnitine palmitoyl transferase-I; Rattus norvegicus [Okere 2007]
- carnitine palmitoyl-transferase-1c; Mus musculus [Wolfgang 2008]
- carnitine palmitoyltransferae 1A; Rattus norvegicus [Zammit 2008]
- carnitine palmitoyltransferase; Felis catus, Rattus norvegicus [Lin 2005, Sierra 2008, Rufer 2009]
- carnitine palmitoyltransferase 1; Rattus norvegicus, Homo sapiens, Sus scrofa [Broadway 2003, Tamaoki 2002, Lyvers Peffer 2007, Doh 2005, Akkaoui 2009, Hada 2014]
- carnitine palmitoyltransferase 1 (splice variant exon 6A); Drosophila melanogaster [Price 2010]
- carnitine palmitoyltransferase 1 (splice variant exon 6B); Drosophila melanogaster [Price 2010]
- carnitine palmitoyltransferase 1A; Homo sapiens, Rattus norvegicus [Lopez-Vinas 2007, Stefanovic-Racic 2008]
- carnitine palmitoyltransferase 1B; Homo sapiens, Sus scrofa [Relat 2009]
- carnitine palmitoyltransferase 2; Homo sapiens, Rattus norvegicus [Tamaoki 2002, Stefanovic-Racic 2008, Violante 2013a, Violante 2013b, Console 2014]
- carnitine palmitoyltransferase I; Homo sapiens, Sus scrofa, Rattus norvegicus, Mus musculus, Oncorhynchus mykiss, Ctenopharyngodon idella, Tachysurus fulvidraco, Myxocyprinus asiaticus [Zhu 2003, Dai 2003, Relat 2004, Napal 2003, Morillas 2003, Bruce 2007, Bentebibel 2006, Lyvers Peffer 2007, Ratheiser 1991, Aoi 2008, Morash 2008, Sorokina 2007, Sadana 2007, Yamazaki 2008, Morash 2009, Hu 2015, Zheng 2013, Liu 2014]
- carnitine palmitoyltransferase I (heart/muscle-type isoenzyme); Homo sapiens [Matsuo 2010]
- carnitine palmitoyltransferase I (liver-type isoenzyme); Homo sapiens [Matsuo 2010]
- carnitine palmitoyltransferase IA; Homo sapiens, Rattus norvegicus, Megalobrama amblycephala [Roomets 2008, Greenberg 2009, Lu 2016]
- carnitine palmitoyltransferase II; Oncorhynchus mykiss, Homo sapiens [Morash 2008, Yao 2008, Greenberg 2009, Yao 2015]
- carnitine palmitoyltransferase-1; Homo sapiens, Rattus norvegicus, Mus musculus [Kuhajda 2007, Kuroda 2007, Bruce 2009, Sharma 2010, Setoyama 2013]
- carnitine palmitoyltransferase-1c; Mus musculus [Wolfgang 2006]
- carnitine palmitoyltransferase-I; Rattus norvegicus [Kerner 2004]
- carnitine palmitoyltransferases 2 (ubiquitous protein); Homo sapiens [Bonnefont 2004]
- CPT; Canis lupus familiaris, Felis catus, Rattus norvegicus [Lin 2003, Lin 2005, Stefanovic-Racic 2008]
- CPT I; Rattus norvegicus, Homo sapiens, Mus musculus, Sus scrofa, Ctenopharyngodon idella [Morillas 2003, Bruce 2007, Bentebibel 2006, Lyvers Peffer 2007, Ratheiser 1991, Aoi 2008, Lin 2010, Hu 2015]
- CPT I (outer membrane carnitine palmitoyl transferase); Rattus norvegicus [Kolodziej 1990]
- CPT IA; Megalobrama amblycephala [Lu 2016]
- CPT Ialpha1a (isoform); Tachysurus fulvidraco [Zheng 2013]
- CPT Ialpha1b (isoform); Tachysurus fulvidraco [Zheng 2013]
- CPT Ialpha2a (isoform); Tachysurus fulvidraco [Zheng 2013]
- CPT Ibeta (isoform); Tachysurus fulvidraco [Zheng 2013]
- CPT II; Homo sapiens [Yao 2015]
- CPT-1; Homo sapiens, Rattus norvegicus, Mus musculus [Kuhajda 2007, Kuroda 2007]
- CPT-2; Rattus norvegicus [Console 2014]
- CPT-Ialpha (liver isoform); Rattus norvegicus [Sadana 2007]
- CPT-IL; Rattus norvegicus [Kerner 2004]
- CPT1; Homo sapiens, Sus scrofa, Rattus norvegicus [Tamaoki 2002, Lopez-Vinas 2007, Lyvers Peffer 2007, Doh 2005, Sierra 2008, Setoyama 2013]
- CPT1-A (liver isoenzyme); Homo sapiens [Bonnefont 2004]
- CPT1-B (muscle isoenzyme); Homo sapiens [Bonnefont 2004]
- CPT1-C (brain isoenzyme); Homo sapiens [Bonnefont 2004]
- CPT1A; Ovis aries, Mus musculus, Homo sapiens, Rattus norvegicus [Price 2003, Shin 2006, Stefanovic-Racic 2008, Lee 2011, Pucci 2016]
- CPT1A (isoform); Rattus norvegicus [Hada 2014]
- CPT1B; Ovis aries, Rattus norvegicus [Price 2003, Hada 2012]
- CPT1B (isoform); Rattus norvegicus [Hada 2014]
- CPT1c; Mus musculus, Rattus norvegicus, Homo sapiens [Wolfgang 2006, Sierra 2008, Zaugg 2011]
- CPT1c (isoform); Rattus norvegicus [Hada 2014]
- CPT2; Homo sapiens, Rattus norvegicus [Bonnefont 2004, Tamaoki 2002, Stefanovic-Racic 2008, Violante 2010, Violante 2013a, Violante 2013b, Lee 2020]
- CPTi; Rattus norvegicus, Oncorhynchus mykiss, Myxocyprinus asiaticus [Napal 2003, Morash 2008, Hostetler 2011, Liu 2014]
- CPTi (inner form, tightly membrane bound); Rattus norvegicus [Bergstrom 1980]
- CPTi (inner, initially latent carnitine transferase); Rattus norvegicus [Murthy 1987]
- CPTI beta; Sus scrofa [Relat 2004]
- CPTII; Oncorhynchus mykiss [Morash 2008]
- CPTo [Murthy 1987]
- L-carnitine palmitoyltransferase; Sus scrofa [Xi 2008]
- L-CPT 1; Ovis aries [Price 2003]
- L-CPT1; Rattus norvegicus [Broadway 2003]
- M-CPT 1; Ovis aries [Price 2003]
- M-CPTI; Homo sapiens [Zhu 2003, Dai 2003]
- muscle carnitine palmitoyltransferase I; Homo sapiens [Liu 2005]

References:
[Murthy 1987] Murthy, M.S.R.; Pande, S.V. Some differences in the properties of carnitine palmitoyltransferase activities of the mitochondrial outer and inner membranes (1987), Biochem. J., 248, 727-733.
[Halperin 1979] Halperin, M.L.; Pande, S.V. Fatty acyl group transport into mitochondria: carnitine palmitoyl transferases EC 2.3.1.23 and the carnitine-acylcarnitine translocase (1979), Methods Enzymol., 56, 368-378.
[Kolodziej 1990] Kolodziej, M.P.; Zammit, V.A. Sensitivity of inhibition of rat liver mitochondrial outer-membrane carnitine palmitoyltransferase by malonyl-CoA to chemical- and temperature-induced changes in membrane fluidity (1990), Biochem. J., 272, 421-425.
[Woeltje 1990a] Woeltje, K.F.; Esser, V.; Weis, B.C.; Sen, A.; Cox, W.F.; McPaul, M.J.; Slaughter, C.A.; Foster, D.W.; McGarry, J.D. Cloning, sequencing, and expression of a cDNA encoding rat liver mitochondrial carnitine palmitoyltransferase II (1990), J. Biol. Chem., 265, 10720-10725.
[Kerner 1990] Kerner, J.; Bieber, L. Isolation of a malonyl-CoA-sensitive CPT/beta-oxidation enzyme complex from heart mitochondria (1990), Biochemistry, 29, 4326-4334.
[Ghadiminejad 1989] Ghadiminejad, I.; Saggerson, D. A simple method for the purification of carnitine palmitoyl transferase 2 from rat liver (1989), Biochem. Soc. Trans., 17, 348-349.
[Ishii 1987] Ishii, S.; Ishii, H.; Watanabe, T.; Suga, T. Purification and properties of peroxisomal carnitine palmitoyltransferase in chick embryo liver (1987), Biochim. Biophys. Acta, 924, 530-542.
[Pande 1986] Pande, S.V.; Murthy, M.S.R.; Noel, H. Differential effects of phosphatidylcholine and cardiolipin on carnitine palmitoyltransferase activity (1986), Biochim. Biophys. Acta, 877, 223-230.
[Bergstrom 1980] Bergstrom, J.D.; Reitz, R.C. Studies on carnitine palmitoyl transferase: the similar nature of CPTi (inner form) and CPTo (outer form) (1980), Arch. Biochem. Biophys., 204, 71-79.
[Kopec 1973] Kopec, B.; Fritz, I.B. Comparison of properties of carnitine palmitoyltransferase I with those of carnitine palmitoyltransferase II, and preparation of antibodies to carnitine palmitoyltransferases (1973), J. Biol. Chem., 248, 4069-4074.
[Woldegiorgis 1985] Woldegiorgis, G.; Bremer, J.; Shrago, E. Substrate inhibition of carnitine palmitoyltransferase by palmitoyl-CoA and activation by phospholipids and proteins (1985), Biochim. Biophys. Acta, 837, 135-140.
[Johnson 1995] Johnson, T.M.; Mann, W.R.; Dragland, C.J.; Anderson, R.C.; Nemecek, G.M.; Bell, P.A. Over-expression and characterization of active recombinant rat liver carnitine palmitoyltransferase II using baculovirus (1995), Biochem. J., 309, 689-693.
[Zhu 1997] Zhu, H.; Shi, J.; Cregg, J.M.; Woldegiorgis, G. Reconstitution of highly expressed human heart muscle carnitine palmitoyltransferase I (1997), Biochem. Biophys. Res. Commun., 239, 498-502.
[De Vries 1997] De Vries, Y.; Arvidson, D.N.; Waterham, H.R.; Cregg, J.M.; Woldegiorgis, G. Functional characterization of mitochondrial carnitine palmitoyltransferases I and II expressed in the yeast Pichia pastoris (1997), Biochemistry, 36, 5285-5292.
[Nic a'Bhaird 1998] Nic a'Bhaird, N.; Yankovskaya, V.; Ramsay, R.R. Active sites residues of beef liver carnitine octanoyltransferase (COT) and carnitine palmitoyltransferase (CPT-II) (1998), Biochem. J., 330, 1029-1036.
[Masterson 2000] Masterson, C.; Wood, C. Carnitine palmitoyltransferases in pea leaf chloroplasts: partial purification, location, and properties (2000), Can. J. Bot., 78, 328-335.
[Colquhoun 2002] Colquhoun, A. Gamma-linolenic acid alters the composition of mitochondrial membrane subfractions, decreases outer mitochondrial membrane binding of hexokinase and alters carnitine palmitoyltransferase I properties in the Walker 256 rat tumour (2002), Biochim. Biophys. Acta, 1583, 74-84.
[McGarry 2000] McGarry, J.D.; Brown, N.F. Reconstitution of purified, active and malonyl-CoA-sensitive rat liver carnitine palmitoyltransferase I: relationship between membrane environment and malonyl-CoA sensitivity (2000), Biochem. J., 349, 179-187.
[Zhu 2003] Zhu, H.; Shi, J.; Treber, M.; Dai, J.; Arvidson, D.N.; Woldegiorgis, G. Substitution of glutamate-3, valine-19, leucine-23, and serine-24 with alanine in the N-terminal region of human heart muscle carnitine palmitoyltransferase I abolishes malonyl CoA inhibition and binding (2003), Arch. Biochem. Biophys., 413, 67-74.
[Dai 2003] Dai, J.; Zhu, H.; Woldegiorgis, G. Leucine-764 near the extreme C-terminal end of carnitine palmitoyltransferase I is important for activity (2003), Biochem. Biophys. Res. Commun., 301, 758-763.
[Broadway 2003] Broadway, N.M.; Pease, R.J.; Birdsey, G.; Shayeghi, M.; Turner, N.A.; David Saggerson, E. The liver isoform of carnitine palmitoyltransferase 1 is not targeted to the endoplasmic reticulum (2003), Biochem. J., 370, 223-231.
[Price 2003] Price, N.T.; Jackson, V.N.; van der Leij, F.R.; Cameron, J.M.; Travers, M.T.; Bartelds, B.; Huijkman, N.C.; Zammit, V.A. Cloning and expression of the liver and muscle isoforms of ovine carnitine palmitoyltransferase 1: residues within the N-terminus of the muscle isoform influence the kinetic properties of the enzyme (2003), Biochem. J., 372, 871-879.
[Relat 2004] Relat, J.; Nicot, C.; Gacias, M.; Woldegiorgis, G.; Marrero, P.F.; Haro, D. Pig muscle carnitine palmitoyltransferase I (CPTI beta), with low Km for carnitine and low sensitivity to malonyl-CoA inhibition, has kinetic characteristics similar to those of the rat liver (CPTI alpha) enzyme (2004), Biochemistry, 43, 12686-12691.
[Napal 2003] Napal, L.; Dai, J.; Treber, M.; Haro, D.; Marrero, P.F.; Woldegiorgis, G. A single amino acid change (substitution of the conserved Glu-590 with alanine) in the C-terminal domain of rat liver carnitine palmitoyltransferase I increases its malonyl-CoA sensitivity close to that observed with the muscle isoform of the enzyme (2003), J. Biol. Chem., 278, 34084-34089.
[Morillas 2003] Morillas, M.; Gomez-Puertas, P.; Bentebibel, A.; Selles, E.; Casals, N.; Valencia, A.; Hegardt, F.G.; Asins, G.; Serra, D. Identification of conserved amino acid residues in rat liver carnitine palmitoyltransferase I critical for malonyl-CoA inhibition (2003), J. Biol. Chem., 278, 9058-9063.
[Kerner 2004] Kerner, J.; Distler, A.M.; Minkler, P.; Parland, W.; Peterman, S.M.; Hoppel, C.L. Phosphorylation of rat liver mitochondrial carnitine palmitoyltransferase-I: effect on the kinetic properties of the enzyme (2004), J. Biol. Chem., 279, 41104-41113.
[Lin 2003] Lin, X.; Odle, J. Changes in kinetics of carnitine palmitoyltransferase in liver and skeletal muscle of dogs (Canis familiaris) throughout growth and development (2003), J. Nutr., 133, 1113-1119.
[Bonnefont 2004] Bonnefont, J.P.; Djouadi, F.; Prip-Buus, C.; Gobin, S.; Munnich, A.; Bastin, J. Carnitine palmitoyltransferases 1 and 2: biochemical, molecular and medical aspects (2004), Mol. Aspects Med., 25, 495-520.
[Bruce 2007] Bruce, C.R.; Brolin, C.; Turner, N.; Cleasby, M.E.; van der Leij, F.R.; Cooney, G.J.; Kraegen, E.W. Overexpression of carnitine palmitoyltransferase I in skeletal muscle in vivo increases fatty acid oxidation and reduces triacylglycerol esterification (2007), Am. J. Physiol. Endocrinol. Metab., 292, E1231-E1237.
[Bentebibel 2006] Bentebibel, A.; Sebastian, D.; Herrero, L.; Lopez-Vinas, E.; Serra, D.; Asins, G.; Gomez-Puertas, P.; Hegardt, F.G. Novel effect of C75 on carnitine palmitoyltransferase I activity and palmitate oxidation (2006), Biochemistry, 45, 4339-4350.
[Tamaoki 2002] Tamaoki, Y.; Kimura, M.; Hasegawa, Y.; Iga, M.; Inoue, M.; Yamaguchi, S. A survey of Japanese patients with mitochondrial fatty acid beta-oxidation and related disorders as detected from 1985 to 2000 (2002), Brain Dev., 24, 675-680.
[Kuhajda 2007] Kuhajda, F.P.; Ronnett, G.V. Modulation of carnitine palmitoyltransferase-1 for the treatment of obesity (2007), Curr. Opin. Investig. Drugs, 8, 312-317.
[Shin 2006] Shin, E.S.; Cho, S.Y.; Lee, E.H.; Lee, S.J.; Chang, I.S.; Lee, T.R. Positive regulation of hepatic carnitine palmitoyl transferase 1A (CPT1A) activities by soy isoflavones and L-carnitine (2006), Eur. J. Nutr., 45, 159-164.
[Liu 2005] Liu, H.; Zheng, G.; Treber, M.; Dai, J.; Woldegiorgis, G. Cysteine-scanning mutagenesis of muscle carnitine palmitoyltransferase I reveals a single cysteine residue (Cys-305) is important for catalysis (2005), J. Biol. Chem., 280, 4524-4531.
[Lopez-Vinas 2007] Lopez-Vinas, E.; Bentebibel, A.; Gurunathan, C.; Morillas, M.; de Arriaga, D.; Serra, D.; Asins, G.; Hegardt, F.G.; Gomez-Puertas, P. Definition by functional and structural analysis of two malonyl-CoA sites in carnitine palmitoyltransferase 1A (2007), J. Biol. Chem., 282, 18212-18224.
[Lyvers Peffer 2007] Lyvers Peffer, P.; Lin, X.; Jacobi, S.K.; Gatlin, L.A.; Woodworth, J.; Odle, J. Ontogeny of carnitine palmitoyltransferase I activity, carnitine-Km, and mRNA abundance in pigs throughout growth and development (2007), J. Nutr., 137, 898-903.
[Lin 2005] Lin, X.; House, R.; Odle, J. Ontogeny and kinetics of carnitine palmitoyltransferase in liver and skeletal muscle of the domestic felid (Felis domestica) (2005), J. Nutr. Biochem., 16, 331-338.
[Doh 2005] Doh, K.O.; Kim, Y.W.; Park, S.Y.; Lee, S.K.; Park, J.S.; Kim, J.Y. Interrelation between long-chain fatty acid oxidation rate and carnitine palmitoyltransferase 1 activity with different isoforms in rat tissues (2005), Life Sci., 77, 435-443.
[Ratheiser 1991] Ratheiser, K.; Schneeweiss, B.; Waldhaeusl, W.; Fasching, P.; Korn, A Nowotny, P.; Rohac, M.; Wolf, H.P.O.: Inhibition by etomoxir of carnitine palmitoyltransferase I reduces hepatic glucose production and plasma lipids in non-insulin-dependent diabetes mellitus (1991), Metabolism, 40, 1185-1190.
[Wolfgang 2006] Wolfgang, M.J.; Kurama, T.; Dai, Y.; Suwa, A.; Asaumi, M.; Matsumoto, S.; Cha, S.H.; Shimokawa, T.; Lane, M.D. The brain-specific carnitine palmitoyltransferase-1c regulates energy homeostasis (2006), Proc. Natl. Acad. Sci. USA, 103, 7282-7287.
[Stefanovic-Racic 2008] Stefanovic-Racic, M.; Perdomo, G.; Mantell, B.S.; Sipula, I.J.; Brown, N.F.; ODoherty, R.M. A moderate increase in carnitine palmitoyltransferase 1a activity is sufficient to substantially reduce hepatic triglyceride levels (2008), Am. J. Physiol. Endocrinol. Metab., 294, E969-E977.
[Aoi 2008] Aoi, W.; Naito, Y.; Takanami, Y.; Ishii, T.; Kawai, Y.; Akagiri, S.; Kato, Y.; Osawa, T.; Yoshikawa, T. Astaxanthin improves muscle lipid metabolism in exercise via inhibitory effect of oxidative CPT I modification (2008), Biochem. Biophys. Res. Commun., 366, 892-897.
[Morash 2008] Morash, A.J.; Kajimura, M.; McClelland, G.B. Intertissue regulation of carnitine palmitoyltransferase I (CPTI): mitochondrial membrane properties and gene expression in rainbow trout (Oncorhynchus mykiss) (2008), Biochim. Biophys. Acta, 1778, 1382-1389.
[Sorokina 2007] Sorokina, N.; ODonnell, J.M.; McKinney, R.D.; Pound, K.M.; Woldegiorgis, G.; LaNoue, K.F.; Ballal, K.; Taegtmeyer, H.; Buttrick, P.M.; Lewandowski, E.D. Recruitment of compensatory pathways to sustain oxidative flux with reduced carnitine palmitoyltransferase I activity characterizes inefficiency in energy metabolism in hypertrophied hearts (2007), Circulation, 115, 2033-2041.
[Okere 2007] Okere, I.C.; Chandler, M.P.; McElfresh, T.A.; Rennison, J.H.; Kung, T.A.; Hoit, B.D.; Ernsberger, P.; Young, M.E.; Stanley, W.C. Carnitine palmitoyl transferase-I inhibition is not associated with cardiac hypertrophy in rats fed a high-fat diet (2007), Clin. Exp. Pharmacol. Physiol., 34, 113-119.
[Sierra 2008] Sierra, A.Y.; Gratacos, E.; Carrasco, P.; Clotet, J.; Urena, J.; Serra, D.; Asins, G.; Hegardt, F.G.; Casals, N. CPT1c is localized in endoplasmic reticulum of neurons and has carnitine palmitoyltransferase activity (2008), J. Biol. Chem., 283, 6878-6885.
[Kuroda 2007] Kuroda, T.; Hirota, H.; Fujio, Y.; Sugiyama, S.; Masaki, M.; Hiramoto, Y.; Shioyama, W.; Okamoto, K.; Hori, M.; Yamauchi-Takihara, K. Carbacyclin induces carnitine palmitoyltransferase-1 in cardiomyocytes via peroxisome proliferator-activated receptor (PPAR) delta independent of the IP receptor signaling pathway (2007), J. Mol. Cell. Cardiol., 43, 54-62.
[Sadana 2007] Sadana, P.; Zhang, Y.; Song, S.; Cook, G.A.; Elam, M.B.; Park, E.A. Regulation of carnitine palmitoyltransferase I (CPT-Ialpha) gene expression by the peroxisome proliferator activated receptor gamma coactivator (PGC-1) isoforms (2007), Mol. Cell. Endocrinol., 267, 6-16.
[Yamazaki 2008] Yamazaki, N.; Matsuo, T.; Kurata, M.; Suzuki, M.; Fujiwaki, T.; Yamaguchi, S.; Terada, H.; Shinohara, Y. Substitutions of three amino acids in human heart/muscle type carnitine palmitoyltransferase I caused by single nucleotide polymorphisms (2008), Biochem. Genet., 46, 54-63.
[Matsuo 2010] Matsuo, T.; Yamamoto, A.; Yamamoto, T.; Otsuki, K.; Yamazaki, N.; Kataoka, M.; Terada, H.; Shinohara, Y. Replacement of C305 in Heart/Muscle-Type Isozyme of Human Carnitine Palmitoyltransferase I with Aspartic Acid and Other Amino Acids (2010), Biochem. Genet., 48, 193-201.
[Akkaoui 2009] Akkaoui, M.; Cohen, I.; Esnous, C.; Lenoir, V.; Sournac, M.; Girard, J.; Prip-Buus, C. Modulation of the hepatic malonyl-CoA-carnitine palmitoyltransferase 1A partnership creates a metabolic switch allowing oxidation of de novo fatty acids (2009), Biochem. J., 420, 429-438.
[Rufer 2009] Rufer, A.C.; Thoma, R.; Hennig, M. Structural insight into function and regulation of carnitine palmitoyltransferase (2009), Cell. Mol. Life Sci., 66, 2489-2501.
[Lavarias 2009] Lavarias, S.; Pasquevich, M.Y.; Dreon, M.S.; Heras, H. Partial characterization of a malonyl-CoA-sensitive carnitine O-palmitoyltransferase I from Macrobrachium borellii (Crustacea: Palaemonidae) (2009), Comp. Biochem. Physiol. B, 152, 364-369.
[Morash 2009] Morash, A.J.; Bureau, D.P.; McClelland, G.B. Effects of dietary fatty acid composition on the regulation of carnitine palmitoyltransferase (CPT) I in rainbow trout (Oncorhynchus mykiss) (2009), Comp. Biochem. Physiol. B, 152, 85-93.
[Bruce 2009] Bruce, C.R.; Hoy, A.J.; Turner, N.; Watt, M.J.; Allen, T.L.; Carpenter, K.; Cooney, G.J.; Febbraio, M.A.; Kraegen, E.W. Overexpression of carnitine palmitoyltransferase-1 in skeletal muscle is sufficient to enhance fatty acid oxidation and improve high-fat diet-induced insulin resistance (2009), Diabetes, 58, 550-558.
[Relat 2009] Relat, J.; Pujol-Vidal, M.; Haro, D.; Marrero, P.F. A characteristic Glu17 residue of pig carnitine palmitoyltransferase 1 is responsible for the low Km for carnitine and the low sensitivity to malonyl-CoA inhibition of the enzyme (2009), FEBS J., 276, 210-218.
[Yao 2008] Yao, D.; Mizuguchi, H.; Yamaguchi, M.; Yamada, H.; Chida, J.; Shikata, K.; Kido, H. Thermal instability of compound variants of carnitine palmitoyltransferase II and impaired mitochondrial fuel utilization in influenza-associated encephalopathy (2008), Hum. Mutat., 29, 718-727.
[Roomets 2008] Roomets, E.; Kivelae, T.; Tyni, T. Carnitine palmitoyltransferase I and Acyl-CoA dehydrogenase 9 in retina: insights of retinopathy in mitochondrial trifunctional protein defects (2008), Invest. Ophthalmol. Vis. Sci., 49, 1660-1664.
[Zammit 2008] Zammit, V. Carnitine palmitoyltransferase 1: central to cell function (2008), IUBMB Life, 60, 347-354.
[Price 2010] Price, N.T.; Jackson, V.N.; Muller, J.; Moffat, K.; Borthwick, K.L.; Orton, T.; Zammit, V.A. Alternative exon usage in the single carnitine palmitoyltransferase 1 (CPT 1) gene of drosophila generates functional diversity in the kinetic properties of the enzyme. Differential expression of alternatively spliced variants in drosophila tissues (2010), J. Biol. Chem., 285, 7857-7865.
[Wolfgang 2008] Wolfgang, M.J.; Cha, S.H.; Millington, D.S.; Cline, G.; Shulman, G.I.; Suwa, A.; Asaumi, M.; Kurama, T.; Shimokawa, T.; Lane, M.D. Brain-specific carnitine palmitoyl-transferase-1c: role in CNS fatty acid metabolism, food intake, and body weight (2008), J. Neurochem., 105, 1550-1559.
[Xi 2008] Xi, L.; Brown, K.; Woodworth, J.; Shim, K.; Johnson, B.; Odle, J. Maternal dietary L-carnitine supplementation influences fetal carnitine status and stimulates carnitine palmitoyltransferase and pyruvate dehydrogenase complex activities in swine (2008), J. Nutr., 138, 2356-2362.
[Bi 2009] Bi, Y.; Cai, M.; Liang, H.; Sun, W.; Li, X.; Wang, C.; Zhu, Y.; Chen, X.; Li, M.; Weng, J. Increased carnitine palmitoyl transferase 1 expression and decreased sterol regulatory element-binding protein 1c expression are associated with reduced intramuscular triglyceride accumulation after insulin therapy in high-fat-diet and streptozotocin-indu (2009), Metab. Clin. Exp., 58, 779-786.
[Sharma 2010] Sharma, V.; Abraham, T.; So, A.; Allard, M.; McNeill, J. Functional effects of protein kinases and peroxynitrite on cardiac carnitine palmitoyltransferase-1 in isolated mitochondria (2010), Mol. Cell. Biochem., 337, 223-237.
[Greenberg 2009] Greenberg, C.R.; Dilling, L.A.; Thompson, G.R.; Seargeant, L.E.; Haworth, J.C.; Phillips, S.; Chan, A.; Vallance, H.D.; Waters, P.J.; Sinclair, G.; Lillquist, Y.; Wanders, R.J.; Olpin, S.E. The paradox of the carnitine palmitoyltransferase type Ia P479L variant in Canadian Aboriginal populations (2009), Mol. Genet. Metab., 96, 201-207.
[Lin 2010] Lin, X.; Shim, K.; Odle, J. Carnitine palmitoyltransferase I control of acetogenesis, the major pathway of fatty acid {beta}-oxidation in liver of neonatal swine (2010), Am. J. Physiol. Regul. Integr. Comp. Physiol., 298, R1435-R1443.
[Violante 2010] Violante, S.; Ijlst, L.; van Lenthe, H.; de Almeida, I.T.; Wanders, R.J.; Ventura, F.V. Carnitine palmitoyltransferase 2: New insights on the substrate specificity and implications for acylcarnitine profiling (2010), Biochim. Biophys. Acta, 1802, 728-732.
[Zaugg 2011] Zaugg, K.; Yao, Y.; Reilly, P.T.; Kannan, K.; Kiarash, R.; Mason, J.; Huang, P.; Sawyer, S.K.; Fuerth, B.; Faubert, B.; Kalliomaeki, T.; Elia, A.; Luo, X.; Nadeem, V.; Bungard, D.; Yalavarthi, S.; Growney, J.D.; Wakeham, A.; Moolani, Y.; Silvester, J.; Ten, A.Y.; Bakker, W.; Tsuchihara, K.; Berger, S.L.; H, H.i. Carnitine palmitoyltransferase 1C promotes cell survival and tumor growth under conditions of metabolic stress (2011), Genes Dev., 25, 1041-1051.
[Lee 2011] Lee, K.; Kerner, J.; Hoppel, C.L. Mitochondrial carnitine palmitoyltransferase 1a (CPT1a) is part of an outer membrane fatty acid transfer complex (2011), J. Biol. Chem., 286, 25655-25662.
[Hostetler 2011] Hostetler, H.A.; Lupas, D.; Tan, Y.; Dai, J.; Kelzer, M.S.; Martin, G.G.; Woldegiorgis, G.; Kier, A.B.; Schroeder, F. Acyl-CoA binding proteins interact with the acyl-CoA binding domain of mitochondrial carnitine palmitoyl transferase I (2011), Mol. Cell. Biochem., 355, 135-148.
[Hada 2012] Hada, T.; Kato, Y.; Obana, E.; Yamamoto, A.; Yamazaki, N.; Hashimoto, M.; Yamamoto, T.; Shinohara, Y. Comparison of two expression systems using COS7 cells and yeast cells for expression of heart/muscle-type carnitine palmitoyltransferase 1 (2012), Protein Expr. Purif., 82, 192-196.
[Hada 2014] Hada, T.; Yamamoto, T.; Yamamoto, A.; Ohkura, K.; Yamazaki, N.; Takiguchi, Y.; Shinohara, Y. Comparison of the catalytic activities of three isozymes of carnitine palmitoyltransferase 1 expressed in COS7 cells (2014), Appl. Biochem. Biotechnol., 172, 1486-1496.
[Violante 2013a] Violante, S.; Ijlst, L.; Ruiter, J.; Koster, J.; van Lenthe, H.; Duran, M.; de Almeida, I.T.; Wanders, R.J.; Houten, S.M.; Ventura, F.V. Substrate specificity of human carnitine acetyltransferase: Implications for fatty acid and branched-chain amino acid metabolism (2013), Biochim. Biophys. Acta, 1832, 773-779.
[Lu 2016] Lu, K.L.; Zhang, D.D.; Wang, L.N.; Xu, W.N.; Liu, W.B. Molecular characterization of carnitine palmitoyltransferase IA in Megalobrama amblycephala and effects on its expression of feeding status and dietary lipid and berberine (2016), Comp. Biochem. Physiol. B, 191, 20-25.
[Violante 2013b] Violante, S.; Ijlst, L.; Te Brinke, H.; Tavares de Almeida, I.; Wanders, R.J.; Ventura, F.V.; Houten, S.M. Carnitine palmitoyltransferase 2 and carnitine/acylcarnitine translocase are involved in the mitochondrial synthesis and export of acylcarnitines (2013), FASEB J., 27, 2039-2044.
[Hu 2015] Hu, W.; Luo, Z.; Mai, K.S.; Liu, C.X.; Zheng, J.L. Ontogeny and kinetics of carnitine palmitoyltransferase I in hepatopancreas and skeletal muscle of grass carp (Ctenopharyngodon idella) (2015), Fish Physiol. Biochem., 41, 1393-1401.
[Setoyama 2013] Setoyama, D.; Fujimura, Y.; Miura, D. Metabolomics reveals that carnitine palmitoyltransferase-1 is a novel target for oxidative inactivation in human cells (2013), Genes Cells, 18, 1107-1119.
[Zheng 2013] Zheng, J.; Luo, Z.; Zhu, Q.; Chen, Q.; Gong, Y. Molecular characterization, Tissue distribution and kinetic analysis of carnitine palmitoyltransferase I in juvenile yellow catfish Pelteobagrus fulvidraco (2013), Genomics, 101, 195-203.
[Liu 2014] Liu, C.X.; Luo, Z.; Hu, W.; Tan, X.Y.; Zheng, J.L.; Chen, Q.L.; Zhu, Q.L. Kinetics of carnitine palmitoyltransferase I (CPT I) in Chinese sucker (Myxocyprinus asiaticus) change with its development (2014), Lipids, 49, 173-181.
[Console 2014] Console, L.; Giangregorio, N.; Indiveri, C.; Tonazzi, A. Carnitine/acylcarnitine translocase and carnitine palmitoyltransferase 2 form a complex in the inner mitochondrial membrane (2014), Mol. Cell. Biochem., 394, 307-314.
[Pucci 2016] Pucci, S.; Zonetti, M.J.; Fisco, T.; Polidoro, C.; Bocchinfuso, G.; Palleschi, A.; Novelli, G.; Spagnoli, L.G.; Mazzarelli, P. Carnitine palmitoyl transferase-1A (CPT1A): a new tumor specific target in human breast cancer (2016), Oncotarget, 12, 19982-19996.
[Yao 2015] Yao, M.; Cai, M.; Yao, D.; Xu, X.; Yang, R.; Li, Y.; Zhang, Y.; Kido, H.; Yao, D. Abbreviated half-lives and impaired fuel utilization in carnitine palmitoyltransferase II variant fibroblasts (2015), PLoS ONE, 10, e0119936.
[Menezes dos Reis 2019] Menezes dos Reis, L.; Adamoski, D.; Ornitz Oliveira Souza, R.; Rodrigues Ascencao, C.F.; Sousa de Oliveira, K.R.; Correa-da-Silva, F.; Malta de Sa Patroni, F.; Meira Dias, M.; Consonni, S.R.; Mendes de Moraes-Vieira, P.M.; Silber, A.M.; Dias, S.M.G. Dual inhibition of glutaminase and carnitine palmitoyltransferase decreases growth and migration of glutaminase inhibition-resistant triple-negative breast cancer cells (2019), J. Biol. Chem., 294, 9342-9357 .
[Guan 2019] Guan, L.; Chen, Y.; Wang, Y.; Zhang, H.; Fan, S.; Gao, Y.; Jiao, T.; Fu, K.; Sun, J.; Yu, A.; Huang, M.; Bi, H. Effects of carnitine palmitoyltransferases on cancer cellular senescence (2019), J. Cell. Physiol., 234, 1707-1719 .
[Motlagh 2016] Motlagh, L.; Golbik, R.; Sippl, W.; Zierz, S. Stabilization of the thermolabile variant S113L of carnitine palmitoyltransferase II (2016), Neurol. Genet., 2, e53 .
[Lee 2020] Lee, J.; Hyon, J.; Min, J.; Huh, Y.; Kim, H.; Lee, H.; Yun, S.; Choi, C.; Jeong Ha, S.; Park, J.; Chung, Y.; Jeong, H.; Ha, S.; Jung, S.; Kim, Y.; Han, E. Mitochondrial carnitine palmitoyltransferase 2 is involved in Nepsilon-(carboxymethyl)-lysine-mediated diabetic nephropathy (2020), Pharmacol. Res., 152, 104600 .
[Yao 2018] Yao, C.H.; Liu, G.Y.; Wang, R.; Moon, S.H.; Gross, R.W.; Patti, G.J. Identifying off-target effects of etomoxir reveals that carnitine palmitoyltransferase I is essential for cancer cell proliferation independent of beta-oxidation (2018), PLoS Biol., 16, e2003782 .